# SCO2
Type: protein
Organism: Homo sapiens
Identifier: O43819
Protein name: Cytochrome c oxidase assembly factor SCO2

Curated causal relations that act on it:
TP53 (Cellular tumor antigen p53) increases the expression of SCO2 by transcriptional regulation.
  Evidence (PMID 27692180; Homo sapiens): P53 regulates basal expression of AIF and SCO2 and facilitates oxidative phosphorylation. The expression of GLUT1, GLUT4, and HK2 is negatively regulated by p53, whereas TIGAR expression is induced by p53. The net result of p53-mediated regulation of these glycolytic enzymes is the suppression of glycolysis. In addition, p53 directly binds and inhibits G6PD activity and downregulates the pentose phosphate pathway.